MNXR185249: N-acetylgalactosaminoglycan deacetylase

Reaction: acetate (MNXM26) + CPD-8572 (MNXM507068) = D-Gal-NAc--Glycoproteins (MNXM739755) + H2O (WATER)
Mass and charge balanced.
EC numbers: 3.1.1.58 (N-acetylgalactosaminoglycan deacetylase)

The same reaction in each source database:
- ModelSEED rxn43582: H2O + D-Gal-NAc--Glycoproteins = Acetate + CPD-8572
